Left side:
- nitroglycerin: CHEBI:28787; formula C3H5N3O9, charge 0; SMILES O=[N+]([O-])OCC(CO[N+](=O)[O-])O[N+](=O)[O-]
- NADPH [NADPH(4−)]: CHEBI:57783; formula C21H26N7O17P3, charge -4; SMILES NC(=O)C1=CN([C@@H]2O[C@H](COP(=O)([O-])OP(=O)([O-])OC[C@H]3O[C@@H](n4cnc5c(N)ncnc54)[C@H](OP(=O)([O-])[O-])[C@@H]3O)[C@@H](O)[C@H]2O)C=CC1
Right side:
- 1,3-dinitroglycerol: CHEBI:18921; formula C3H6N2O7, charge 0; SMILES O=[N+]([O-])OCC(O)CO[N+](=O)[O-]
- nitrite: CHEBI:16301; formula NO2, charge -1; SMILES O=N[O-]
- NADP(+) [NADP(3−)]: CHEBI:58349; formula C21H25N7O17P3, charge -3; SMILES NC(=O)c1ccc[n+]([C@@H]2O[C@H](COP(=O)([O-])OP(=O)([O-])OC[C@H]3O[C@@H](n4cnc5c(N)ncnc54)[C@H](OP(=O)([O-])[O-])[C@@H]3O)[C@@H](O)[C@H]2O)c1
Reaction SMILES (left to right): O=[N+]([O-])OCC(CO[N+](=O)[O-])O[N+](=O)[O-].NC(=O)C1=CN([C@@H]2O[C@H](COP(=O)([O-])OP(=O)([O-])OC[C@H]3O[C@@H](N4C=NC5=C4N=CN=C5N)[C@H](OP(=O)([O-])[O-])[C@@H]3O)[C@@H](O)[C@H]2O)C=CC1>>O=[N+]([O-])OCC(O)CO[N+](=O)[O-].O=N[O-].NC(=O)C1=CC=C[N+]([C@@H]2O[C@H](COP(=O)([O-])OP(=O)([O-])OC[C@H]3O[C@@H](N4C=NC5=C4N=CN=C5N)[C@H](OP(=O)([O-])[O-])[C@@H]3O)[C@@H](O)[C@H]2O)=C1
Status: approved, chemically balanced.

Enzymes curated in Swiss-Prot (1 proteins, 1 organisms):
- Enterobacter cloacae: onr, Pentaerythritol tetranitrate reductase (P71278; physiological direction left-to-right; curator inference; PMID:8932320)

Literature: PMID:9371434

These participants make up RHEA:80135: nitroglycerin + NADPH = 1,3-dinitroglycerol + nitrite + NADP(+)
Cross-references: MetaCyc R201-RXN
